Automatic matches of the figure's words to Homo sapiens gene names (unchecked): CD44, NLRP3, SMAD2, SMAD3, SMAD4, TF

Caption: Role of the PRG4-CD44 axis in mitigating the pro-inflammatory and pro-fibrotic signaling pathways in DJDs. In response to injury, monocytes migrate into the synovial joint and differentiate into macrophages. Priming the resident macrophages by DAMPs, IL-1β, or bacterial ligands via TLRs or IL-1β receptor triggers signaling cascades that activate NFκB translocation, pro-IL-1β production, and NLRP3 inflammasome assembly, an innate cytosolic multiprotein complex that triggers IL-1β maturation. NFκB translocation induces transcription of proinflammatory cytokines, e.g., IL-1β and TNF-α, that drive the inflammatory response (Signal 1). Detection of endogenous danger signal, e.g., MSU crystals or extracellular matrix breakdown products by CD44 receptors (Signal 2), provokes ROS production, NLRP3 inflammasome assembly, and IL-1β secretion (A). Activated resident macrophages also produce profibrotic mediators, including TGF-β that directly activate resident fibroblasts and promote their differentiation into collagen-producing myofibroblasts that possess enhanced de novo α-SMA expression. TGF-β signaling pathway leads to Smad2/3 phosphorylation. The activated Smad2/3 form complexes with Smad4 and translocate to regulate downstream gene transcription. The TGF-β signaling pathway also activates the JNK/p38MAPK/Erk pathway, resulting in an increase in cell proliferation and migration (B). PGR4-CD44 interaction reduces endogenous danger internalization, DAMP-induced NF-κB nuclear translocation, IL-1β production, and NLRP3 inflammasome activation. The binding of PRG4 to CD44 receptor activates PP2A to inhibit ROS generation and NF-κB nuclear translocation. The PRG4-CD44 axis regulates synovial fibroblast to myofibroblast transition as exhibited by a reduction in Smad3 phosphorylation, α-SMA, collagen expression, fibroblast proliferation, and migration. (Created with https://BioRender.com/).
Paper: Targeting CD44 Receptor Pathways in Degenerative Joint Diseases: Involvement of Proteoglycan-4 (PRG4). Marwa M. Qadri, et al. Pharmaceuticals (Basel). 2023 Oct;16(10). PMC10609794, F2
Pathway figure: The PRG4-CD44 axis in mitigating the pro-inflammatory and pro-fibrotic signaling pathways in DJDs
